Exchange and demand reactions in an organism that the file does not name
Subsystem of OptFlux repository model iCyj826, a genome-scale metabolic model of an organism that the file does not name. It holds 56 reactions.

Boundary reactions, extracellular, both ways: CO2; H+; H2O; H2CO3; Mg; NH3; Photosystem 1 photon; Photosystem 2 photon; Phosphate; Sulfate; Na+; Nitrate; Ca2+; Co2+; Cu2+; Fe2+; fe3; K+; Mn2+; Molybdate; Ni2+; Zn2+.
Boundary reactions, extracellular, leaves the system: CO; O2; D-Glucose; Formate; N-Acetyl-D-mannosamine; D-Alanine; S-Adenosyl-L-methionine; Arsenite; L-Asparagine; L-Aspartate; Ethanol; Galactose; D-Glutamate; Glycine; Glycerol; Glycolate; H2; H2S; L-Isoleucine; L-Alanine; L-Glutamate; L-Glutamine; L-Leucine; L-Proline; D-Lactate; L-Lactate; D-Methionine; L-Methionine; N2; Nitrite; L-Valine; tungstate; Thyminose.
Boundary reactions, cytosol, leaves the system: Glycogen.